Pathway figure: Systematic Review to Define the Multi-Faceted Role of Lysine Methyltransferase SETD7 in Cancer
Paper: A Systematic Review to Define the Multi-Faceted Role of Lysine Methyltransferase SETD7 in Cancer. Fátima Liliana Monteiro, et al. Cancers (Basel). 2022 Mar;14(6):1414. PMC8946661, F8a
Possible Homo sapiens genes, matched automatically to the figure's text: CTNND1, TMX2-CTNND1, KAT5, RUNX2, AXIN2, WNT1, WNT2, WNT2B, WNT3, WNT3A, WNT4, WNT6, WNT7A, WNT7B, WNT8A, WNT8B, WNT9A, WNT9B, WNT10A, WNT10B, WNT11, WNT16, WNT5A, WNT5B, B3GNT2, LGR5, TRIM21, SETD7, CCND1, YY2, KHDRBS1, RIOK1, CCNT2, CCNA2

Caption: Cellular processes regulated by SETD7. (a) Cell proliferation—Positive regulation can be achieved through SETD7 methylation of ROR-alpha2 promoting its binding with TIP60 to induce CTNND1 expression []; direct regulation of RUNX2, which can be prevented by TRIM21 []; and activation of the WNT/catenin beta-1 pathway to induce AXIN2, LGR5 and MYC expression []. Negative regulation can be achieved by SETD7 methylation of catenin beta-1 promoting its proteasomal degradation, thus preventing MYC expression []; methylation of RIO1, which is recognised by FBXO6 followed by proteasomal degradation and consequent inhibition of RIO1 phosphorylation by casein kinase to induce cell proliferation []; methylation of Sam68 to prevent its nuclear translocation [] and methylation of YY in YY2 to induce the expression of ABL1, TP53, RAD1, CCNT2 and CCNA2 []. (b) Differentiation/EMT/Migration/Invasion—SETD7 upregulate cadherin-1 and inhibit vimentin, SNAI2 and cadherin-2 expression preventing EMT, but its mRNA can be methylated by METTL3 at N6 position, which is then recognised by DF2 for degradation []. SETD7 inhibits SNAI2 and vimentin and promotes cadherin-1 expression to decrease cell migration and invasion but its mRNA can also be destabilised by SNHG6/hnRNP L []. Cadherin-13 positively regulates SETD7 []. SETD7 methylates E2F-1 and Dnmt1 inducing their proteasomal degradation to decrease snail expression and inhibition of cadherin-1 and SETD7 expression by reducing snail/Dnmt1 (feedback loop) []. SETD7 directly affects cadherin-1 expression [] through H3K4me enrichment at its promoter []. SETD7 inhibits MMP1, MMP7 and MMP9 [] preventing invasion, and MMP2, TWIST1 and VEGFA and/or JAK/STA pathway [] and/or alpha-tubulin acetylation by HDAC6 [] to prevent migration. miR-372/373 represses SETD7 to reduce differentiation and enhance stemness, since SETD7 downregulates Nanog and CD24 and up-regulates ATOH1 []. (c) Hypoxia/Oxidative stress—SETD7 inhibits KEAP1 and induces GSTT2 and Nrf-2 expression through H3K4me enrichment in their promoters supporting the expression of Nrf-2-target genes (TXRND1, ME1, GCLC, GLCM and NQO1) to prevent ROS []. ROS can inhibit HIF-1-alpha degradation [] which is induced by SETD7-mediated methylation []. HIF-1-alpha can be demethylated by LSD1 to induce VEGFA and promote tumour growth, angiogenesis and vascularization []. On the other hand, under hypoxic conditions, SETD7 interacts with HIF-1-alpha to increase its stability enhance the expression of HIF-1-alpha targets (HK2, LDHA, and PDPK1) through enrichment of their promoters with H3K4me1, to induce HIF-1-alpha-mediated metabolic adaptation and survival []. BC—breast cancer; CRC—colorectal cancer; HCC—hepatocellular cancer; LCa—lung cancer; MEFs—mouse embryonic fibroblasts.
